Curated model of A. baumannii AB5075 (BioModels MODEL2406250009): Lipopolysaccharide biosynthesis
Organism: Acinetobacter baumannii AB5075
12 reactions and 11 genes.
The model assigns no subsystems; reactions are grouped by the KEGG pathway of their KEGG reaction, so a group may be only a fragment of its pathway.

reaction | equation | compartment | EC | gene rule | PMID
GMHEPAT: D-glycero-D-manno-hepose 1-phosphate adenyltransferase | ATP + D-Glycero-D-manno-heptose 1-phosphate + H+ => ADP-D-glycero-D-manno-heptose + Diphosphate | cytosol | 2.7.7.70 | - | -
AGMHE: ADP-D-glycero-D-manno-heptose epimerase | ADP-D-glycero-D-manno-heptose => ADP-L-glycero-D-manno-heptose | cytosol | 5.1.3.20 | ABUW_3024 | -
KDOPS: 3-deoxy -D-manno-octulosonic -acid 8-phosphate synthase | D-Arabinose 5-phosphate + H2O + Phosphoenolpyruvate => 3-Deoxy-D-manno-octulosonate 8-phosphate + Phosphate | cytosol | 2.5.1.55 | ABUW_1826 | -
S7PI: Sedoheptulose 7-phosphate isomerase | Sedoheptulose 7-phosphate => D-Glycero-D-manno-heptose 7-phosphate | cytosol | 5.3.1.28 | - | -
UAGAAT: UDP-N-acetylglucosamine acyltransferase | (R)-3-Hydroxytetradecanoyl-[acyl-carrier protein] + UDP-N-acetyl-D-glucosamine <=> Acyl carrier protein + UDP-3-O-(3-hydroxytetradecanoyl)-N-acetylglucosamine | cytosol | 2.3.1.129 | ABUW_3822 or ABUW_1745 or (ABUW_1745 and ABUW_3107) | -
UHGADA: UDP-3-O-acetylglucosamine deacetylase | H2O + UDP-3-O-(3-hydroxytetradecanoyl)-N-acetylglucosamine => Acetate + UDP-3-O-(3-hydroxytetradecanoyl)-D-glucosamine | cytosol | 3.5.1.108 | ABUW_0152 | -
U23GAAT: UDP-3-O-(3-hydroxymyristoyl)glucosamine acyltransferase | (R)-3-Hydroxytetradecanoyl-[acyl-carrier protein] + UDP-3-O-(3-hydroxytetradecanoyl)-D-glucosamine => Acyl carrier protein + H+ + UDP-2,3-bis(3-hydroxytetradecanoyl)glucosamine | cytosol | 2.3.1.191 | ABUW_1743 | -
LPADSS: Lipid A disaccaride synthase | 2,3-Bis(3-hydroxytetradecanoyl)-beta-D-glucosaminyl 1-phosphate + UDP-2,3-bis(3-hydroxytetradecanoyl)glucosamine => H+ + Lipid A Disaccharide + UDP | cytosol | 2.4.1.182 | ABUW_2164 | -
TDSK: Tetraacyldisaccharide 4'kinase | ATP + Lipid A Disaccharide => ADP + H+ + 2,3,2'3'-Tetrakis(beta-hydroxymyristoyl)-D-glucosaminyl-1,6-beta-D-glucosamine 1,4'-bisphosphate | cytosol | 2.7.1.130 | ABUW_2258 | -
MOAT: 3-deoxy-D-manno-octulosonic acid transferase | CMP-3-deoxy-D-manno-octulosonate + 2,3,2'3'-Tetrakis(beta-hydroxymyristoyl)-D-glucosaminyl-1,6-beta-D-glucosamine 1,4'-bisphosphate => CMP + H+ + KDO-lipid IV(A) | cytosol | 2.4.99.12 | ABUW_0171 | -
MOAT2: 3-deoxy-D-manno-octulosonic acid transferase | CMP-3-deoxy-D-manno-octulosonate + KDO-lipid IV(A) => CMP + H+ + KDO(2)-lipid IV(A) | cytosol | 2.4.99.13 | ABUW_0171 | -
USHD: UDP-sugar hydrolase | H2O + UDP-2,3-bis(3-hydroxytetradecanoyl)glucosamine => 2 H+ + 2,3-Bis(3-hydroxytetradecanoyl)-beta-D-glucosaminyl 1-phosphate + UMP | cytosol | 3.6.1.54 | ABUW_1613 | -